4-(2-(5,6-dihydro-5,5-dimethyl-8-(2-phenylethynyl)naphthalen-2-yl)ethen-1-yl)benzoic acid
Danio rerio, Comparative Toxicogenomics Database, MeSH C542472

Effects on cell and tissue processes:
- 4-(2-(5,6-dihydro-5,5-dimethyl-8-(2-phenylethynyl)naphthalen-2-yl)ethen-1-yl)benzoic acid affects embryo development, in Embryo, Nonmammalian, Pericardium (PMID 25725299)
- 4-(2-(5,6-dihydro-5,5-dimethyl-8-(2-phenylethynyl)naphthalen-2-yl)ethen-1-yl)benzoic acid inhibits the reaction [Tretinoin affects embryo development], in Embryo, Nonmammalian, Animal Fins (PMID 25725299)
- 4-(2-(5,6-dihydro-5,5-dimethyl-8-(2-phenylethynyl)naphthalen-2-yl)ethen-1-yl)benzoic acid promotes the reaction [triphenyl phosphate affects embryo development], in Embryo, Nonmammalian, Pericardium (PMID 25725299)
- 4-(2-(5,6-dihydro-5,5-dimethyl-8-(2-phenylethynyl)naphthalen-2-yl)ethen-1-yl)benzoic acid affects regulation of heart rate, in Embryo, Nonmammalian (PMID 25725299)
